4-Chloro-4'-biphenylol
KEGG compound C14195
Also called: 4-Chloro-4'-hydroxybiphenyl

Properties:
Formula: C12H9ClO
Exact mass: 204.0342
Mol weight: 204.6523

Cross-references:
CAS: 28034-99-3
PubChem: 7847005
ChEBI: 34394
NIKKAJI: J45.197E
